Axonal actin ring structure
KEGG network element N01849, Homo sapiens
Type: Reference

Definition
Actin_ring == (MYH9+MYL6+MYL12)

Steps
Step 1: Actin_ring (ACTB, ACTG1) forms a complex with (MYH9+MYL6+MYL12) (MYH9+(MYL6, MYL6B)+(MYL12A, MYL12B)).

Genes
- ACTB; actin beta (GeneID 60)
- ACTG1; actin gamma 1 (GeneID 71)
- MYH9; myosin heavy chain 9 (GeneID 4627)
- MYL6; myosin light chain 6 (GeneID 4637)
- MYL6B; myosin light chain 6B (GeneID 140465)
- MYL12A; myosin light chain 12A (GeneID 10627)
- MYL12B; myosin light chain 12B (GeneID 103910)

Network maps
- Cytoskeleton in neurons (nt06541)

References
- Javier-Torrent M and Saura CA. Conventional and Non-Conventional Roles of Non-Muscle Myosin II-Actin in Neuronal Development and Degeneration. Cells 9:cells9091926 (2020) doi:10.3390/cells9091926
- Costa AR and Sousa MM. The role of the membrane-associated periodic skeleton in axons. Cell Mol Life Sci 78:5371-5379 (2021) doi:10.1007/s00018-021-03867-x
- Mikhaylova M et al. Actomyosin Contractility in the Generation and Plasticity of Axons and Dendritic Spines. Cells 9:cells9092006 (2020) doi:10.3390/cells9092006
